Pathway figure: Simplified flux distribution map of butyrate and propionate synthesis pathways in F
Paper: Metabolic modeling unveils potential probiotic roles of Flavonifractor plautii in reshaping the Western gut microbiota landscape. William T Scott, et al. ISME Commun. 2026 Jan;6(1). PMC13134046, F5

Caption: Simplified flux distribution map of butyrate and propionate synthesis pathways in F. plautii. Flux values (in mmol/gDW/h) are indicated along key reactions involved in SCFA biosynthesis
